neuronal guanine nucleotide exchange factor
KEGG ortholog K07525
Symbol: NGEF, EPHEXIN, ARHGEF27

Pathways
Axon guidance (map04360)

Functional classification
KEGG Orthology (KO) > Brite Hierarchies > Protein families: genetic information processing > Membrane trafficking
Membrane trafficking > Others > Rho GTPase associated proteins > Rho guanine nucleotide exchange factors (GEFs)

Genes in model organisms
Homo sapiens (human): NGEF
Mus musculus (house mouse): Ngef
Drosophila melanogaster (fruit fly): Exn
Rattus norvegicus (rat): Ngef
Danio rerio (zebrafish): ngef

Cross-references
GO: 0005089

References
Rodrigues NR et al. Characterization of Ngef, a novel member of the Dbl family of genes expressed predominantly in the caudate nucleus. Genomics 65:53-61 (2000) doi:10.1006/geno.2000.6138
